EC 1.14.11.27: [histone H3]-dimethyl-L-lysine(36) demethylase

Reaction catalysed:
- N(6),N(6)-dimethyl-L-lysyl(36)-[histone H3] + 2 2-oxoglutarate + 2 O2 = L-lysyl(36)-[histone H3] + 2 formaldehyde + 2 succinate + 2 CO2
Other names: [histone-H3]-lysine-36 demethylase; H3-K36-specific demethylase; histone demethylase; histone-lysine (H3-K36) demethylase; JHDM1A; JmjC domain-containing histone demethylase 1A
Comments:
- Requires iron(II).
- Of the seven potential methylation sites in histones H3 (K4, K9, K27, K36, K79) and H4 (K20, R3) from HeLa cells, the enzyme is specific for Lys(36).
- Lysine residues exist in three methylation states (mono-, di- and trimethylated).
- The enzyme preferentially demethylates the dimethyl form of Lys(36) (K36me2), which is its natural substrate, to form the monomethylated and unmethylated forms of Lys(36).
- It can also demethylate monomethylated (but not the trimethylated) Lys(36), cf. EC 1.14.11.69.
Class: Oxidoreductases (EC 1.-.-.-) > Acting on paired donors, with incorporation or reduction of molecular oxygen. The oxygen incorporated need not be derived from O2 (EC 1.14.-.-) > With 2-oxoglutarate as one donor, and incorporation of one atom each of oxygen into both donors (EC 1.14.11.-)
Rhea reactions: N(6),N(6)-dimethyl-L-lysyl(36)-[histone H3] + 2 2-oxoglutarate + 2 O2 = L-lysyl(36)-[histone H3] + 2 formaldehyde + 2 succinate + 2 CO2 (RHEA:42032)
Cofactors recorded on its proteins: Fe(2+) (51)

Swiss-Prot proteins (51 in 42 organisms):
- Aedes aegypti (Yellowfever mosquito) (Culex aegypti): AAEL009382 (Q16W06)
- Arabidopsis thaliana (Mouse-ear cress): JMJ30 (Q8RWR1)
- Aspergillus fumigatus (strain ATCC MYA-4609 / CBS 101355 / FGSC A1100 / Af293) (Neosartorya fumigata): jhd1 (Q4WHB7)
- Aspergillus nidulans (strain FGSC A4 / ATCC 38163 / CBS 112.46 / NRRL 194 / M139) (Emericella nidulans): jhd1 (Q5AW75)
- Bos taurus (Bovine): RIOX1 (A5PK74)
- Branchiostoma floridae (Florida lancelet) (Amphioxus): BRAFLDRAFT_123918 (C3XRY1)
- Brugia malayi (Filarial nematode worm): Bm1_53875 (A8QFQ3)
- Caenorhabditis briggsae: jhdm-1 (Q60V67), jmjc-1 (A8XEA2)
- Caenorhabditis elegans: jhdm-1 (Q95Q98), jmjc-1 (O01658)
- Candida albicans (strain SC5314 / ATCC MYA-2876) (Yeast): JHD1 (Q5A847)
- Candida glabrata (strain ATCC 2001 / BCRC 20586 / JCM 3761 / NBRC 0622 / NRRL Y-65 / CBS 138) (Yeast) (Nakaseomyces glabratus): JHD1 (Q6FPL6)
- Cryptococcus deneoformans (strain B-3501A) (Cryptococcus neoformans var. neoformans serotype D): JHD1 (P0CO41)
- Cryptococcus deneoformans (strain JEC21 / ATCC MYA-565) (Cryptococcus neoformans var. neoformans serotype D): JHD1 (P0CO40)
- Culex quinquefasciatus (Southern house mosquito) (Culex pungens): CPIJ008401 (B0WMG3)
- Danio rerio (Zebrafish) (Brachydanio rerio): kdm8 (A8E534), riox1 (A3KP59)
- Debaryomyces hansenii (strain ATCC 36239 / CBS 767 / BCRC 21394 / JCM 1990 / NBRC 0083 / IGC 2968) (Yeast) (Torulaspora hansenii): JHD1 (Q6BXJ4)
- Dictyostelium discoideum (Social amoeba): jcdg (Q54K96)
- Drosophila ananassae (Fruit fly): GF20792 (B3MSI4)
- Drosophila erecta (Fruit fly): GG18702 (B3NU20)
- Drosophila grimshawi (Hawaiian fruit fly) (Idiomyia grimshawi): GH24285 (B4JMQ2)
- Drosophila melanogaster (Fruit fly): Kdm2 (Q9VHH9), NO66 (Q7K4H4)
- Drosophila mojavensis (Fruit fly): GI16410 (B4L6Q5)
- Drosophila persimilis (Fruit fly): GL12933 (B4GUZ2)
- Drosophila pseudoobscura pseudoobscura (Fruit fly): GA27866 (B5DUH6)
- Drosophila sechellia (Fruit fly): GM12339 (B4I100)
- Drosophila simulans (Fruit fly): GD16684 (B4R4H1)
- Drosophila virilis (Fruit fly): GJ17031 (B4M7P8)
- Drosophila willistoni (Fruit fly): GK15670 (B4NP88)
- Drosophila yakuba (Fruit fly): GE16340 (B4Q068)
- Eremothecium gossypii (strain ATCC 10895 / CBS 109.51 / FGSC 9923 / NRRL Y-1056) (Yeast) (Ashbya gossypii): JHD1 (Q75AL5)
- Gallus gallus (Chicken): RIOX1 (Q5ZMM1)
- Homo sapiens (Human): KDM2A (Q9Y2K7), KDM2B (Q8NHM5), RIOX1 (Q9H6W3)
- Kluyveromyces lactis (strain ATCC 8585 / CBS 2359 / DSM 70799 / NBRC 1267 / NRRL Y-1140 / WM37) (Yeast) (Candida sphaerica): JHD1 (Q6CIC9)
- Mus musculus (Mouse): Kdm2a (P59997), Kdm2b (Q6P1G2), Riox1 (Q9JJF3)
- Mycosarcoma maydis (Corn smut fungus) (Ustilago maydis): JHD1 (Q4P5U1)
- Rattus norvegicus (Rat): Riox1 (D3ZU57)
- Saccharomyces cerevisiae (strain ATCC 204508 / S288c) (Baker's yeast): JHD1 (P40034)
- Salmo salar (Atlantic salmon): kdm8 (B5XF11)
- Schizosaccharomyces pombe (strain 972 / ATCC 24843) (Fission yeast): jhd1 (O94603)
- Xenopus laevis (African clawed frog): kdm2b (Q640I9)
- Xenopus tropicalis (Western clawed frog) (Silurana tropicalis): kdm2a (Q5U263), kdm8 (B2GUS6)
- Yarrowia lipolytica (strain CLIB 122 / E 150) (Yeast) (Candida lipolytica): JHD1 (Q6C423)
